silybin B + ATP + H2O = silybin B 7-O-phosphate + AMP + phosphate + 2 H(+)
Rhea reaction RHEA:87963

Left side:
- silybin B: CHEBI:207762; formula C25H22O10, charge 0
- ATP [ATP(4−)]: CHEBI:30616; formula C10H12N5O13P3, charge -4; SMILES Nc1ncnc2c1ncn2[C@@H]1O[C@H](COP(=O)([O-])OP(=O)([O-])OP(=O)([O-])[O-])[C@@H](O)[C@H]1O
- H2O [water]: CHEBI:15377; formula H2O, charge 0; SMILES O
Right side:
- silybin B 7-O-phosphate [silybin B 7-O-phosphate(2-)]: CHEBI:747519; formula C25H21O13P, charge -2
- AMP [adenosine 5'-monophosphate(2−)]: CHEBI:456215; formula C10H12N5O7P, charge -2; SMILES Nc1ncnc2c1ncn2[C@@H]1O[C@H](COP(=O)([O-])[O-])[C@@H](O)[C@H]1O
- phosphate [hydrogenphosphate]: CHEBI:43474; formula HO4P, charge -2; SMILES O=P([O-])([O-])O
- 2 x H(+) [hydron]: CHEBI:15378; formula H, charge 1; SMILES [H+]
Status: approved, chemically balanced.
Cross-references: MetaCyc RXN-25722
Comment: Published in: Hsu, C., Tsai, H.Y., Chen, S.D., Chang, C.F. and Su, N.W. Molecular insights into a promiscuous dikinase catalyzing monophosphorylation of structurally diverse natural polyphenols. ACS Catalysis 15 (2025) 13179–13191. DOI:10.1021/acscatal.5c03147

Literature: PMID:36084586
